Organism: Salmonella gallinarum (strain 287/91 / NCTC 13346)

Sub-pathway: chorismate from D-erythrose 4-phosphate and phosphoenolpyruvate
Step 2 of 7: 3-dehydroquinate synthase, gene aroB (SG3952), UniProt B5R7M8, EC 4.2.3.4
  7-phospho-2-dehydro-3-deoxy-D-arabino-heptonate = 3-dehydroquinate + phosphate [RHEA:21968]
  Cofactors: Co(2+), Zn(2+), NAD(+)
  Location: Cytoplasm
  Evidence for the pathway: by sequence model
Step 3 of 7: 3-dehydroquinate dehydratase, gene aroD (SG1758), UniProt B5RAU8, EC 4.2.1.10
  3-dehydroquinate = 3-dehydroshikimate + H2O [RHEA:21096]
  Function: Involved in the third step of the chorismate pathway, which leads to the biosynthesis of aromatic amino acids. Catalyzes the cis-dehydration of 3-dehydroquinate (DHQ) and introduces the first double bond of the aromatic ring to yield 3-dehydroshikimate.
  Evidence for the pathway: by sequence model
Step 4 of 7: Shikimate dehydrogenase (NADP(+)), gene aroE (SG4038), UniProt B5R7P7, EC 1.1.1.25
  shikimate + NADP(+) = 3-dehydroshikimate + NADPH + H(+) [RHEA:17737]
  Function: Involved in the biosynthesis of the chorismate, which leads to the biosynthesis of aromatic amino acids. Catalyzes the reversible NADPH linked reduction of 3-dehydroshikimate (DHSA) to yield shikimate (SA).
  Evidence for the pathway: by sequence model
Step 4 of 7: Quinate/shikimate dehydrogenase, gene ydiB (SG1757), UniProt B5RAU7, EC 1.1.1.282
  L-quinate + NAD(+) = 3-dehydroquinate + NADH + H(+) [RHEA:22364]
  L-quinate + NADP(+) = 3-dehydroquinate + NADPH + H(+) [RHEA:18425]
  shikimate + NADP(+) = 3-dehydroshikimate + NADPH + H(+) [RHEA:17737]
  shikimate + NAD(+) = 3-dehydroshikimate + NADH + H(+) [RHEA:17741]
  Evidence for the pathway: by sequence model
Step 5 of 7: Shikimate kinase 1, gene aroK (SG3951), UniProt B5R7M7, EC 2.7.1.71
  shikimate + ATP = 3-phosphoshikimate + ADP + H(+) [RHEA:13121]
  Cofactors: Mg(2+)
  Location: Cytoplasm
  Function: Catalyzes the specific phosphorylation of the 3-hydroxyl group of shikimic acid using ATP as a cosubstrate.
  Evidence for the pathway: by sequence model
Step 5 of 7: Shikimate kinase 2, gene aroL (SG0400), UniProt B5R5X9, EC 2.7.1.71
  shikimate + ATP = 3-phosphoshikimate + ADP + H(+) [RHEA:13121]
  Cofactors: Mg(2+)
  Location: Cytoplasm
  Evidence for the pathway: by sequence model
Step 6 of 7: 3-phosphoshikimate 1-carboxyvinyltransferase, gene aroA (SG0920), UniProt B5R8J5, EC 2.5.1.19
  3-phosphoshikimate + phosphoenolpyruvate => 5-O-(1-carboxyvinyl)-3-phosphoshikimate + phosphate [RHEA:21256]
  Location: Cytoplasm
  Function: Catalyzes the transfer of the enolpyruvyl moiety of phosphoenolpyruvate (PEP) to the 5-hydroxyl of shikimate-3-phosphate (S3P) to produce enolpyruvyl shikimate-3-phosphate and inorganic phosphate.
  Evidence for the pathway: by sequence model
Step 7 of 7: Chorismate synthase, gene aroC (SG2414), UniProt B5RCK9, EC 4.2.3.5
  5-O-(1-carboxyvinyl)-3-phosphoshikimate = chorismate + phosphate [RHEA:21020]
  Cofactors: FMNH2
  Function: Catalyzes the anti-1,4-elimination of the C-3 phosphate and the C-6 proR hydrogen from 5-enolpyruvylshikimate-3-phosphate (EPSP) to yield chorismate, which is the branch point compound that serves as the starting substrate for the three terminal pathways of aromatic amino acid biosynthesis. This reaction introduces a second double bond into the aromatic ring system.
  Evidence for the pathway: by sequence model

Pathway: chorismate biosynthesis (metabolic intermediate biosynthesis) in Salmonella gallinarum (strain 287/91 / NCTC 13346).
